CMP-3-deoxy-D-manno-octulosonate biosynthesis

Organism: Escherichia coli K-12 MG1655
Source: EcoCyc 27.1

Reaction steps:
1. D-ribulose 5-phosphate <=> aldehydo-D-arabinose 5-phosphate (EC 5.3.1.13; DARAB5PISOM-RXN)
   enzyme: D-arabinose 5-phosphate isomerase, encoded by kdsD (b3197); inhibited by Cd2+, Hg2+, Zn2+, phosphate, p-chloromercuribenzoate; Km D-ribulose 5-phosphate 350 µM, aldehydo-D-arabinose 5-phosphate 610 µM; kcat aldehydo-D-arabinose 5-phosphate 157 /s, D-ribulose 5-phosphate 255 /s; evidence: experimental, PMID 12805358, 19664604, 20039350. Note: The Keq, as determined by the endpoint assay, is 0.50 [PMID 12805358]. The thermodynamic equilibrium was measured at A5P/Ru5P, 7:3 [PMID 20039350].  D-arabinose 5-phosphate isomerase was first purified from E. coli B [PMID 5332197].
   enzyme: D-arabinose 5-phosphate isomerase, encoded by gutQ (b2708); inhibited by Zn2+; Km aldehydo-D-arabinose 5-phosphate 1200 µM, D-ribulose 5-phosphate 640 µM; kcat aldehydo-D-arabinose 5-phosphate 218 /s, D-ribulose 5-phosphate 242 /s; evidence: experimental, PMID 16199563
2. aldehydo-D-arabinose 5-phosphate <=> D-arabinofuranose 5-phosphate (RXN-16804; spontaneous)
3. D-arabinofuranose 5-phosphate + H2O + phosphoenolpyruvate => 3-deoxy-D-manno-octulosonate 8-phosphate + phosphate (EC 2.5.1.55; KDO-8PSYNTH-RXN)
   enzyme: 3-deoxy-D-manno-octulosonate 8-phosphate synthase, encoded by kdsA (b1215); inhibited by Cu2+, Hg2+, phosphate (noncompetitive), 3-deoxy-D-manno-octulosonate 8-phosphate (competitive), diethylpyrocarbonate, Cd2+, Zn2+, D-ribose 5-phosphate (competitive); Km 2-deoxy-D-ribose-5-phosphate 50 µM, D-arabinofuranose 5-phosphate 7.73 µM, D-arabinofuranose 5-phosphate 19 µM, D-arabinofuranose 5-phosphate 20 µM, phosphoenolpyruvate 4.43 µM, phosphoenolpyruvate 6 µM, D-arabinofuranose 5-phosphate 9.1 µM, phosphoenolpyruvate 6.5 µM; kcat 2-deoxy-D-ribose-5-phosphate 0.12 /s, D-arabinofuranose 5-phosphate 6.8 /s, phosphoenolpyruvate 5.31 /s, phosphoenolpyruvate 6.1 /s; evidence: experimental, PMID 8223657, 8241128, 7775423, 8688430, 9819231, 10572007, 12718525, 15882071, 15979047, 11904225, 15308670. Note: Initial purification and characterization of the enzyme was from E. coli B [PMID 6988389, 1521535] and an unnamed E. coli strain [PMID 2904815].  Enzymatic activity is competitively inhibited by the product, 3-deoxy-D-manno-octulosonate 8-phosphate (KDO8P) with a Ki of 590 µM [PMID 8223657].
4. 3-deoxy-D-manno-octulosonate 8-phosphate + H2O => 3-deoxy-α-D-manno-octulosonate + phosphate (EC 3.1.3.45; KDO-8PPHOSPHAT-RXN)
   enzyme: 3-deoxy-D-manno-octulosonate 8-phosphate phosphatase, encoded by kdsC (b3198); cofactors: Mg2+; activated by Co2+; inhibited by Hg2+, EDTA, Cu2+, Cd2+, Ca2+, chloride; Km 3-deoxy-D-manno-octulosonate 8-phosphate 71.5 µM, 3-deoxy-D-manno-octulosonate 8-phosphate 91 µM, 3-deoxy-D-manno-octulosonate 8-phosphate 75 µM; kcat 3-deoxy-D-manno-octulosonate 8-phosphate 456 /s, 3-deoxy-D-manno-octulosonate 8-phosphate 175 /s; evidence: computational, PMID 21669179, 12639950. Note: The enzyme described here was purified from E. coli B [PMID 6246070, 12639950]. The protein sequence is 99% identical to that of K-12 MG1655. The enzyme used in [PMID 19726684] appears to be from a pathogenic E. coli strain.
5. 3-deoxy-α-D-manno-octulosonate + CTP => CMP-3-deoxy-β-D-manno-octulosonate + diphosphate (EC 2.7.7.38; CPM-KDOSYNTH-RXN)
   enzyme: 3-deoxy-manno-octulosonate cytidylyltransferase, encoded by kdsB (b0918); cofactors: Mg2+; inhibited by 2β-deoxy Kdo (competitive), CMP (competitive); Km 3-deoxy-α-D-manno-octulosonate 280 µM, 3-deoxy-α-D-manno-octulosonate 290 µM, 3-deoxy-α-D-manno-octulosonate 390 µM, 3-deoxy-α-D-manno-octulosonate 520 µM, 3-deoxy-α-D-manno-octulosonate 800 µM, 3-deoxy-α-D-manno-octulosonate 2000 µM, CTP 200 µM, CTP 220 µM, CTP 330 µM, CTP 590 µM, CTP 2500 µM, 3-deoxy-α-D-manno-octulosonate 97.9 µM, CTP 4.8 µM; kcat 3-deoxy-α-D-manno-octulosonate 12.5 /s, 3-deoxy-α-D-manno-octulosonate 21.9 /s; evidence: experimental, PMID 2989246, 2997221, 3031027, 19815542, 21669179. Note: The enzyme was first purified from E. coli O111-B4 [PMID 5330266] and E. coli B [PMID 6259128].  2β-deoxy KDO is a competitive inhibitor with respect to KDO with a Ki of 2.03 µM and is a non-competitive inhibitor with respect to CTP [PMID 19815542].

Genes (5): kdsD, gutQ, kdsA, kdsC, kdsB

Identifier: PWY-1269
Synonyms: CMP-Kdo biosynthesis I
Pathway class: CMP-KDO Biosynthesis
Part of: superpathway of Kdo2-lipid A biosynthesis; superpathway of (Kdo)2-lipid A biosynthesis
Linked pathways: CMP-3-deoxy-β-D-manno-octulosonate -> Kdo transfer to lipid IVA (E. coli)
Evidence: experimental

Summary:
3-deoxy-α-D-manno-octulosonate (KDO) is a component of bacterial lipopolysaccharide (LPS). The majority of Gram-negative bacteria LPS contain at least one 2-keto 3-deoxy-D-manno-octulosonate molecule.

This pathway starts with the isomerization of D-ribulose 5-phosphate to aldehydo-D-arabinose 5-phosphate, followed by its conversion to 3-deoxy-D-manno-octulosonate 8-phosphate (KDOP), which is catalyzed by a family of enzymes called 3-deoxy-D-manno-octulosonate 8-phosphate synthase (KDOPS). The bacterial KDOPSs have been grouped in two classes, and plant KDOPSs belong to a third class [PMID 15070398].

In the next step the phosphate group is removed from 3-deoxy-D-manno-octulosonate 8-phosphate, generating KDO. The last step of the pathway is the activation of KDO to CMP-3-deoxy-β-D-manno-octulosonate.

Review: [PMID 23974348]
